EC 3.5.1.14, aminoacylase (SABIO-RK enzyme)
Other names: N-acyl-L-amino-acid amidohydrolase; dehydropeptidase II; histozyme; hippuricase; benzamidase; acylase I; hippurase; amido acid deacylase; L-aminoacylase; acylase; aminoacylase I; L-amino-acid acylase; alpha-N-acylaminoacid hydrolase; long acyl amidoacylase; short acyl amidoacylase
Class: Hydrolases > Acting on carbon-nitrogen bonds, other than peptide bonds > In linear amides

Reactions measured:
- H2O + N-Acetyl-L-aspartate <-> L-Aspartate + Acetate
- H2O + N2-Acetyl-L-ornithine <-> Acetate + L-Ornithine
- H2O + N-Acyl-L-amino acid <-> Carboxylate + L-Amino acid
- H2O + N-Acetyl-L-methionine <-> L-Methionine + Acetate
- H2O + N-Acetyl-L-alanine <-> L-Alanine + Acetate
- H2O + N-Acetyl-L-isoleucine <-> L-Isoleucine + Acetate
- H2O + N-Acetyl-L-tyrosine <-> L-Tyrosine + Acetate
- H2O + N-Acetyl-L-phenylalanine <-> L-Phenylalanine + Acetate
- H2O + N-Acetyl-L-lysine <-> L-Lysine + Acetate
- H2O + N-Chloroacetyl-alpha-L-phenylalanine <-> L-Phenylalanine + Chloroacetic acid
- H2O + N-Acetyl-L-serine <-> L-Serine + Acetate
- H2O + N-Acetyl-L-tryptophan <-> L-Tryptophan + Acetate
- H2O + N-Acetyl-L-proline <-> L-Proline + Acetate
- H2O + N-Acetyl-L-glutamate <-> L-Glutamate + Acetate
- H2O + N-Acetyl-L-leucine <-> L-Leucine + Acetate
- H2O + N-Acetyl-L-cysteine <-> L-Cysteine + Acetate
- H2O + N-Acetyl-L-threonine <-> L-Threonine + Acetate
- H2O + N-Acetyl-L-valine <-> L-Valine + Acetate
- H2O + N-Chloroacetyl-L-norleucine <-> L-Norleucine + Chloroacetic acid